Network: EBV BPLF1 to TLR2/4-NFKB signaling pathway
KEGG network element N00468, Homo sapiens
Type: Pathogen

## Definition
BPLF1 -| NFKBIA

## Steps
1. BPLF1 inhibits NFKBIA.

## Perturbants
* K22972 (BPLF1)  BPLF1; EBV large tegment protein deneddylase

## Genes
* NFKBIA; NFKB inhibitor alpha (GeneID 4792)

## Network maps
* Epstein-Barr virus (EBV) (nt06165)

## Pathways
* Epstein-Barr virus infection (hsa05169)

## Diseases
* Burkitt lymphoma (H00008)
* Hodgkin lymphoma (H00007)
* Nasopharyngeal cancer (H00054)

## References
* van Gent M et al. Epstein-Barr virus large tegument protein BPLF1 contributes to innate immune evasion through interference with toll-like receptor signaling. PLoS Pathog 10:e1003960 (2014) PMID:24586164
